miRNA–gene–pathway regulatory networks
Integrated analysis of miRNA, gene, and pathway regulatory networks in hepatic cancer stem cells. Min Ding, et al. J Transl Med. 2015;13:259. PMC4531430, F6

miRNA–gene–pathway regulatory networks. a shows the network for five pathways related to tumor invasion and metastasis. b shows the network for the MAPK signalling pathway. c shows the network for two new pathways, which have not been previously associated with cancer. MiRNAs, genes, and pathways are represented by nodes (pink miRNAs; green genes; and blue pathways). Edges of dark color represent the relationship between genes and pathways; and edges of light color represent the relationship between miRNAs and genes. Nodes marked with a red asterisk refer to genes uniquely regulated by one specific miRNA.

Possible Homo sapiens genes, matched automatically to the figure's text: FGF12, PRKAB2, TGFB2, VAV3, MYLK, JAK2, ACSL4, ITGA2, GHR, HMGCS2, LAMC2, TNFSF4, HMGCR, CXCL12
